TORS-CPLX (cpd29596) in ModelSEED biochemistry

Formed in:
- PHOSPHO-TORS850 + TORR-CPLX <=> PHOSPHO-TORR + TORS-CPLX (rxn28772)
Consumed in:
- ATP + TORS-CPLX <=> ADP + PHOSPHO-TORS (rxn28771)